6,7-dichloro-1H-indole-2,3-dione 3-oxime
Mus musculus, Comparative Toxicogenomics Database, MeSH C493327

Effects on cell and tissue processes:
- [4-(4-(3-adamantan-1-ylureido)cyclohexyloxy)benzoic acid co-treated with Dietary Fats] inhibits the reaction [6,7-dichloro-1H-indole-2,3-dione 3-oxime inhibits the reaction [Serotonin results in increased positive regulation of vasoconstriction]], in Coronary Vessels (PMID 25724490)
- 6,7-dichloro-1H-indole-2,3-dione 3-oxime inhibits the reaction [Serotonin results in increased positive regulation of vasoconstriction], in Coronary Vessels (PMID 25724490)
